3-deoxy-D-glycero-D-galacto-nononate cytidylyltransferase
Rhea reaction RHEA:49220

Enzyme classification: EC 2.7.7.92, 3-deoxy-D-glycero-D-galacto-nononate cytidylyltransferase
Equation: 3-deoxy-D-glycero-beta-D-galacto-non-2-ulopyranosonate + CTP = CMP-beta-3-deoxy-D-glycero-beta-D-galacto-non-2-ulopyranosonate + diphosphate
Left side:
- 3-deoxy-D-glycero-beta-D-galacto-non-2-ulopyranosonate [3-deoxy-D-glycero-β-D-galacto-nonulosonate]: CHEBI:90988; formula C9H15O9, charge -1; SMILES O=C([O-])[C@]1(O)C[C@H](O)[C@@H](O)[C@H]([C@H](O)[C@H](O)CO)O1
- CTP [CTP(4−)]: CHEBI:37563; formula C9H12N3O14P3, charge -4; SMILES Nc1ccn([C@@H]2O[C@H](COP(=O)([O-])OP(=O)([O-])OP(=O)([O-])[O-])[C@@H](O)[C@H]2O)c(=O)n1
Right side:
- CMP-beta-3-deoxy-D-glycero-beta-D-galacto-non-2-ulopyranosonate [CMP-3-deoxy-D-glycero-β-D-galacto-nonulosonate(2−)]: CHEBI:90989; formula C18H26N3O16P, charge -2; SMILES Nc1ccn([C@@H]2O[C@H](COP(=O)([O-])O[C@@]3(C(=O)[O-])C[C@H](O)[C@@H](O)[C@H]([C@H](O)[C@H](O)CO)O3)[C@@H](O)[C@H]2O)c(=O)n1
- diphosphate [diphosphate(3−)]: CHEBI:33019; formula HO7P2, charge -3; SMILES O=P([O-])([O-])OP(=O)([O-])O
Reaction SMILES (left to right): [H][C@@]1([C@H](O)[C@H](O)CO)O[C@](O)(C(=O)[O-])C[C@H](O)[C@H]1O.NC1=NC(=O)N([C@@H]2O[C@H](COP(=O)([O-])OP(=O)([O-])OP(=O)([O-])[O-])[C@@H](O)[C@H]2O)C=C1>>[H][C@@]1([C@H](O)[C@H](O)CO)O[C@](OP(=O)([O-])OC[C@H]2O[C@@H](N3C=CC(N)=NC3=O)[C@H](O)[C@@H]2O)(C(=O)[O-])C[C@H](O)[C@H]1O.O=P([O-])([O-])OP(=O)([O-])O
Status: approved, chemically balanced.
Cross-references: MetaCyc RXN-9993; KEGG R11441

Literature: PMID:11602804, PMID:18804026, PMID:22351762
